RHEA:38939: dioscin glycosidase (3-O-beta-D-Glc-diosgenin-forming)

Enzyme classification: EC 3.2.1.190, dioscin glycosidase (3-O-beta-D-Glc-diosgenin-forming)
Equation: dioscin + 2 H2O = diosgenin 3-O-beta-D-glucoside + 2 L-rhamnopyranose
Left side:
- dioscin: CHEBI:74023; formula C45H72O16, charge 0; SMILES C[C@@H]1CC[C@@]2(OC1)O[C@H]1C[C@H]3[C@@H]4CC=C5C[C@@H](O[C@@H]6O[C@H](CO)[C@@H](O[C@@H]7O[C@@H](C)[C@H](O)[C@@H](O)[C@H]7O)[C@H](O)[C@H]6O[C@@H]6O[C@@H](C)[C@H](O)[C@@H](O)[C@H]6O)CC[C@]5(C)[C@H]4CC[C@]3(C)[C@H]1[C@@H]2C
- 2 x H2O [water]: CHEBI:15377; formula H2O, charge 0; SMILES O
Right side:
- diosgenin 3-O-beta-D-glucoside [diosgenin 3-O-β-D-glucoside]: CHEBI:74020; formula C33H52O8, charge 0; SMILES C[C@@H]1CC[C@@]2(OC1)O[C@H]1C[C@H]3[C@@H]4CC=C5C[C@@H](O[C@@H]6O[C@H](CO)[C@@H](O)[C@H](O)[C@H]6O)CC[C@]5(C)[C@H]4CC[C@]3(C)[C@H]1[C@@H]2C
- 2 x L-rhamnopyranose: CHEBI:62346; formula C6H12O5, charge 0; SMILES C[C@@H]1OC(O)[C@H](O)[C@H](O)[C@H]1O
Reaction SMILES (left to right): [H][C@@]12CC=C3C[C@@H](O[C@@H]4O[C@H](CO)[C@@H](O[C@@H]5O[C@@H](C)[C@H](O)[C@@H](O)[C@H]5O)[C@H](O)[C@H]4O[C@@H]4O[C@@H](C)[C@H](O)[C@@H](O)[C@H]4O)CC[C@]3(C)[C@@]1([H])CC[C@@]1(C)[C@@]2([H])C[C@]2([H])O[C@]3(CC[C@@H](C)CO3)[C@@H](C)[C@]12[H].[H]O[H].[H]O[H]>>[H][C@@]12CC=C3C[C@@H](O[C@@H]4O[C@H](CO)[C@@H](O)[C@H](O)[C@H]4O)CC[C@]3(C)[C@@]1([H])CC[C@@]1(C)[C@@]2([H])C[C@]2([H])O[C@]3(CC[C@@H](C)CO3)[C@@H](C)[C@]12[H].C[C@@H]1OC(O)[C@H](O)[C@H](O)[C@H]1O.C[C@@H]1OC(O)[C@H](O)[C@H](O)[C@H]1O
Status: approved, chemically balanced.
Cross-references: MetaCyc RXN-14574; KEGG R10582

Literature: PMID:16079518
